NAD(P) transhydrogenase complex
Organism: Escherichia coli K-12
Complex Portal accession: CPX-5623
Also called: NADPH-NAD transhydrogenase complex; Pyridine nucleotide transhydrogenase complex; PntAB complex
Assembly: Heterodimer

Conformationally driven transhydrogenase proton pump, which links the reversible reduction of NADP+ by NADH to the translocation of protons across the cytoplasmic membrane. The transfer of a proton from the periplasm to the cytosol is linked to the transfer of a hydride ion equivalent from NADH to NADP+. High levels of NADPH are required for detoxification, via the glutathione peroxidase pathway, and anabolic purposes.

Properties: The alpha subunit contains the NAD(H)-binding domain I (dI) and part of the transmembrane domain II (dII), with the rest of dII in the beta subunit as well as the NADP(H)-binding domain III (dIII).dI and dIII protrude from the membrane whereas dII spans the membrane and contains the proton-conducting pathway. dII comprises of 13 alpha-helices. The active enzyme complex consists of a dimer of dI:dII:dIII heterotrimers, with dI serving as the dimerization unit. dIII is believed to be sandwiched between dI and dII.

Gene Ontology: plasma membrane (GO:0005886); NADP binding (GO:0050661); proton export across plasma membrane (GO:0120029); NAD(P)+ transhydrogenase (AB-specific) activity (GO:0008750); NAD binding (GO:0051287); NADPH regeneration (GO:0006740)

Components:
pntA (NAD(P) transhydrogenase subunit alpha, UniProt P07001), 1 copy
pntB (NAD(P) transhydrogenase subunit beta, UniProt P0AB67), 1 copy

EC: 7.1.1.1
Rhea reactions: RHEA:47992
PDB structures: 2BRU
Evidence: physical interaction evidence used in manual assertion (ECO:0000353); wwpdb:2BRU
References: PMID 18972197, PMID 16083909